Regulation of mitochondrion organization enabled by huwe1 Drer
GO-CAM causal activity model. Organism: Danio rerio.
Gene products: huwe1

Activities:
1. activity of huwe1 [mutant phenotype: PMID 42490384]
   is causally upstream of or within regulation of mitochondrion organization [mutant phenotype: PMID 42490384]

2. activity of huwe1 [mutant phenotype: PMID 42490384]
   is causally upstream of or within neuron development [mutant phenotype: PMID 42490384]